One subsystem of OptFlux repository model iAK692, a genome-scale metabolic model of an organism that the file does not name: 2 reactions.

- Fe2+ [cytosol] <=> Fe2+ [extra_organism]. Iron (II) transport via diffusion (extracellular to periplasm), no gene assigned.
Boundary reactions, extra_organism, both ways: Fe2+.

Subsystem: Fe2+ exchange